Curated chemical-gene interactions, Comparative Toxicogenomics Database
Organism: Mus musculus

Effects on cell and tissue processes:
- [aristolochic acid I affects amino acid metabolic process] which results in increased abundance of the compound, in Serum (PMID 39098565)

Compound: prolyl-serine (MeSH C465982)
